ML 7
Mus musculus, Comparative Toxicogenomics Database, MeSH C070571

ML 7 results in decreased expression of protein:
- Cdkn1a, Myod1, Myog (PMID 15252113)

ML 7 results in decreased activity of protein:
- Mpo (PMID 19374788)
- Mylk (PMID 19943851)
- Trpc6 (PMID 17603544)

ML 7 results in increased expression of protein:
- Cdkn1b (PMID 15252113)

ML 7 results in decreased phosphorylation of protein:
- Myl9 (PMID 19943851)

ML 7 results in increased activity of protein:
- Trpc7 (PMID 17603544)

Interactions in context:
- ML 7 inhibits the reaction [IL17A protein results in increased phosphorylation of MYL9 protein] (PMID 19940258)
- ML 7 inhibits the reaction [Lipopolysaccharides results in increased expression of ITGAM protein] (PMID 19374788)
- ML 7 inhibits the reaction [Lipopolysaccharides results in increased expression of MYLK mRNA] (PMID 19374788)
- ML 7 inhibits the reaction [Lipopolysaccharides results in increased expression of MYLK protein] (PMID 19374788)
- ML 7 inhibits the reaction [MYLK protein results in increased uptake of Glucose] (PMID 18773891)
- ML 7 inhibits the reaction [Oxygen deficiency affects the localization of TJP1 protein] (PMID 20164382)
